Gatad2b: innate immunity interactions
Curated in InnateDB. Organism: Mus musculus.

Gatad2b directly interacts with Foxp1 (direct interaction). pull down, PMID 20185820
Gatad2b directly interacts with Foxp4 (direct interaction). pull down, PMID 20185820
Gatad2b physically associates with Foxp1 (physical association). anti tag coimmunoprecipitation, epithelial cell, embryonic kidney cell line, PMID 20185820
Gatad2b physically associates with Foxp2 (physical association). anti tag coimmunoprecipitation, epithelial cell, embryonic kidney cell line, PMID 20185820